Reaction: 1-18:2(9Z,12Z)-2-lysophosphatidylethanolamine + Triacylglycerol (18:1(9Z)/16:0/16:0) = Phosphatidylethanolamine(18:2(9Z,12Z)/16:0) + 1,2-Diacyl-sn-glycerol (1-(9Z)-octadecenoyl,2-hexadecanoyl, 18:1(9Z)/16:0)
Not balanced or not checked.

The same reaction in each source database:
- BiGG: 1-18:2(9Z,12Z)-2-lysophosphatidylethanolamine + Triacylglycerol (18:1(9Z)/16:0/16:0) = 1,2-Diacyl-sn-glycerol (1-(9Z)-octadecenoyl,2-hexadecanoyl, 18:1(9Z)/16:0) + Phosphatidylethanolamine(18:2(9Z,12Z)/16:0)

Names: Phospholipid: diacylglycerol acyltransferase (18:1(9Z)/16:0/16:0)

Source identifiers: BiGG PLDAGAT_OLE_PALM_PALM_PE_16_c
MetaNetX MNXR161866
